Ethanolamine degradation in Shigella flexneri

Class: Amine and polyamine degradation

Member: Bacterial microcompartment shell protein EutS, gene eutS (SF2504), UniProt P63748
  Location: Bacterial microcompartment
  Function: A component of the bacterial microcompartment (BMC) shell dedicated to ethanolamine degradation. Its unusual hexameric shape may help form the BMC shell (By similarity). Targets at least 2 proteins (EutC and EutE) to the interior of the BMC (By similarity). Proteins such as EutS containing circularly permuted BMC domains may play a key role in conferring heterogeneity and flexibility in this BMC (Probable).
